# Ehhadh (Peroxisomal bifunctional enzyme, P07896), Rattus norvegicus

Lipid metabolism enzyme curated in SwissLipids (SLP:000001144). Curated reactions: 8.

1. (2E)-hexenoyl-CoA + H2O => (3S)-hydroxyhexanoyl-CoA (RHEA:30549)
2. (2E)-decenoyl-CoA + H2O => (3S)-hydroxydecanoyl-CoA (RHEA:31193)
3. (3E)-hexenoyl-CoA => (2E)-hexenoyl-CoA (RHEA:45737)
4. (3Z)-hexenoyl-CoA => (2E)-hexenoyl-CoA (RHEA:45749)
5. (3E)-decenoyl-CoA => (2E)-decenoyl-CoA (RHEA:45753)
6. (3S)-hydroxydecanoyl-CoA + NAD+ => H+ + NADH + 3-oxodecanoyl-CoA (RHEA:31188)
7. (3E,5Z)-octadienoyl-CoA <= (2E,5Z)-octadienoyl-CoA (RHEA:49934)
8. 1 (2E,5Z)-tetradecadienoyl-CoA <= 1 (3E,5Z)-tetradecadienoyl-CoA (RHEA:47466)